D-glucosamine(out) + N(pros)-phospho-L-histidyl-[protein] = D-glucosamine 6-phosphate(in) + L-histidyl-[protein]
Rhea reaction RHEA:37359

Left side:
- D-glucosamine [2-ammonio-2-deoxy-D-glucopyranose] (outside): CHEBI:58723; formula C6H14NO5, charge 1; SMILES [NH3+][C@H]1C(O)O[C@H](CO)[C@@H](O)[C@@H]1O
- N(pros)-phospho-L-histidyl-[protein]: GENERIC:9746; reactive part N(pros)-phospho-L-histidine residue (CHEBI:64837)
Right side:
- D-glucosamine 6-phosphate [2-ammonio-2-deoxy-D-glucopyranose 6-phosphate(1−)] (inside): CHEBI:58725; formula C6H13NO8P, charge -1; SMILES [NH3+][C@H]1C(O)O[C@H](COP(=O)([O-])[O-])[C@@H](O)[C@@H]1O
- L-histidyl-[protein]: GENERIC:9745; reactive part L-histidine residue (CHEBI:29979)
Reaction SMILES (left to right): [NH3+][C@H]1C(O)O[C@H](CO)[C@@H](O)[C@@H]1O.*N[C@@H](CC1=CN=CN1P(=O)([O-])[O-])C(*)=O>>[NH3+][C@H]1C(O)O[C@H](COP(=O)([O-])[O-])[C@@H](O)[C@@H]1O.*N[C@@H](CC1=CNC=N1)C(*)=O
Status: approved, transport across a membrane, chemically balanced.
Cross-references: EcoCyc TRANS-RXN-167A; MetaCyc TRANS-RXN-167A; KEGG R02631

Enzymes curated in Swiss-Prot (2 proteins, 1 organisms):
- Bacillus subtilis (strain 168): ptsG, PTS system glucose-specific EIICBA component (P20166; curator inference; PMID:23667565); gamP, PTS system glucosamine-specific EIICBA component (P39816; curator inference; PMID:23667565)

Literature: PMID:8246840
